Pathway: xylan degradation
Organism: Pseudobutyrivibrio xylanivorans

Class: Glycan degradation

Member: Bifunctional xylanase/deacetylase, gene xyn11A, UniProt P83513, EC 3.2.1.8, 3.5.1.-
  Endohydrolysis of (1->4)-beta-D-xylosidic linkages in xylans.
  Location: Secreted
  Function: Endo-acting xylanase which specifically cleaves internal linkages on the xylan backbone, releasing xylooligosaccharides. Is also probably able, via its C-terminal domain, to remove acetyl groups from acetylated xylan, and thus it is probably capable of hydrolyzing acetylated xylan.
